Pathway figure: InterferonA and its effects on cancer cell apoptosis
Paper: Interferon-α and its effects on cancer cell apoptosis. Weiye Shi, et al. Oncol Lett. 2022 Jul;24(1):235. PMC9185151, F1
Text mining of the figure suggests these Homo sapiens genes: TYK2, STAT2, JAK1, STAT1, IRF9

Caption: Canonical IFN-α signaling pathway. IFN-α binds to IFNAR1/IFNAR2 and subsequently activates JAK-1 and TYK2, which are two members of the JAK family. This subsequently leads to the phosphorylation of STAT1 and STAT2. The pSTAT1/pSTAT2 heterodimeric complex combines with IRF9 to form an ISGF3 complex. ISGF3 binds to the homologous DNA sequence of ISRE to directly activate the transcription of ISGs. IFN-α, interferon-α; IFNAR, IFN-α/β receptor subunit; JAK, Janus kinase; TYK2, tyrosine kinase 2; p, phosphorylated; IRF9, IFN regulatory factor 9; ISG, IFN-stimulated gene; ISGF3, ISG factor 3; ISRE, IFN-sensitive response element.
